Organism: Citrobacter koseri (strain ATCC BAA-895 / CDC 4225-83 / SGSC4696)

Sub-pathway: N-formimidoyl-L-glutamate from L-histidine
Step 1 of 3: Histidine ammonia-lyase, gene hutH (CKO_02356), UniProt A8AJ15, EC 4.3.1.3
  L-histidine = trans-urocanate + NH4(+) [RHEA:21232]
  Location: Cytoplasm
  Evidence for the pathway: by sequence model
Step 2 of 3: Urocanate hydratase, gene hutU (CKO_02357), UniProt A8AJ16, EC 4.2.1.49
  4-imidazolone-5-propanoate = trans-urocanate + H2O [RHEA:13101]
  Cofactors: NAD(+)
  Location: Cytoplasm
  Function: Catalyzes the conversion of urocanate to 4-imidazolone-5-propionate.
  Evidence for the pathway: by sequence model

Sub-pathway: L-glutamate from N-formimidoyl-L-glutamate (hydrolase route)
Step 1 of 1: Formimidoylglutamase, gene hutG (CKO_02359), UniProt A8AJ18, EC 3.5.3.8
  N-formimidoyl-L-glutamate + H2O = formamide + L-glutamate [RHEA:22492]
  Cofactors: Mn(2+)
  Function: Catalyzes the conversion of N-formimidoyl-L-glutamate to L-glutamate and formamide.
  Evidence for the pathway: by sequence model

Pathway: L-histidine degradation into L-glutamate (amino-acid degradation) in Citrobacter koseri (strain ATCC BAA-895 / CDC 4225-83 / SGSC4696).
